Pathway figure: Two-carbon ring expansion of 1a with benzyne to furnish 3a (Path A) and an alternative pathway to 4a (Path B), 5a (Path C) and 6a (Path D)
Paper: PMC12453046
